Organism: Photorhabdus laumondii subsp. laumondii (strain DSM 15139 / CIP 105565 / TT01) (Photorhabdus luminescens subsp. laumondii)

Member: 7-cyano-7-deazaguanine synthase, gene queC (plu3862), UniProt Q7N0M0, EC 6.3.4.20
  7-carboxy-7-carbaguanine + NH4(+) + 2 ATP => 7-cyano-7-carbaguanine + 2 AMP + 2 diphosphate + 2 H(+) [RHEA:27982]
  7-carboxy-7-carbaguanine + ATP + H(+) => 7-carboxyadenylyl-7-carbaguanine + diphosphate [RHEA:85175]
  7-carboxyadenylyl-7-carbaguanine + NH4(+) => 7-amido-7-carbaguanine + AMP + 2 H(+) [RHEA:85179]
  7-amido-7-carbaguanine + ATP => 7-iminomethyladenylyl-7-carbaguanine + diphosphate [RHEA:85183]
  7-iminomethyladenylyl-7-carbaguanine => 7-cyano-7-carbaguanine + AMP + H(+) [RHEA:85187]
  Cofactors: Zn(2+)
  Function: Catalyzes the ATP-dependent conversion of 7-carboxy-7-deazaguanine (CDG) to 7-cyano-7-deazaguanine (preQ(0)).
  Evidence for the pathway: by sequence model

Pathway: 7-cyano-7-deazaguanine biosynthesis (purine metabolism) in Photorhabdus laumondii subsp. laumondii (strain DSM 15139 / CIP 105565 / TT01) (Photorhabdus luminescens subsp. laumondii).
